Heme O biosynthesis in Mycobacterium tuberculosis (strain F11)

Class: Porphyrin-containing compound metabolism

Sub-pathway: heme O from protoheme
Step 1 of 1: Protoheme IX farnesyltransferase, gene ctaB1 (TBFG_11479), UniProt A1QRH1, EC 2.5.1.141
  heme b + (2E,6E)-farnesyl diphosphate + H2O = Fe(II)-heme o + diphosphate [RHEA:28070]
  Location: Cell membrane; Multi-pass membrane protein
  Function: Converts heme B (protoheme IX) to heme O by substitution of the vinyl group on carbon 2 of heme B porphyrin ring with a hydroxyethyl farnesyl side group.
  Evidence for the pathway: by sequence model
